Homocysteine
Gobiocypris rarus, Comparative Toxicogenomics Database, MeSH D006710

Effects on cell and tissue processes:
- [bisphenol A results in increased homocysteine metabolic process] which results in increased abundance of Homocysteine, in Testis (PMID 27474941)
